cremeomycin (cpd39621) in ModelSEED biochemistry

formula C8H5N2O4, charge -1; SMILES COc1ccc(C(=O)[O-])c([O-])c1[N+]#N; InChIKey IGWQRYHQYGPQLO-UHFFFAOYSA-M

Synonyms: 5-diazo-4-methoxy-6-oxo-1,3-cyclohexadiene-1-carboxylate; 5-diazo-4-methoxy-6-oxocyclohexa-1,3-diene-1-carboxylate; 6-carboxy-2-diazonio-3-methoxyphenolate

MetaCyc CPD-24753; ChEBI 180678

Formed in:
- ATP + Nitrite + 3-amino-2-hydroxy-4-methoxybenzoate => H2O + PPi + AMP + H+ + cremeomycin (rxn56643)
Consumed in:
- 2 H+ + Donor-H2 + cremeomycin <=> N2 + Sulfur-Acceptors + 2-hydroxy-4-methoxybenzoate (rxn56844)